Zfp462 (MGI:MGI:107690)
GO-CAM causal activity model. Organism: Mus musculus.

Annotated activities:
- Zfp462 acts causally upstream of or within positive regulation of transcription by RNA polymerase II [PMID 17353115]
- Zfp462 acts causally upstream of or within chromatin organization [PMID 20219459]
- Zfp462 acts causally upstream of or within negative regulation of DNA binding [PMID 17353115]
Other statements:
- Zfp462 (located in nucleus) [PMID 17353115]